Drug: Lumacaftor and ivacaftor
KEGG drug D10685
Also called: Orkambi (TN)

## Properties
* Component: Lumacaftor, Ivacaftor

## Efficacy
* Cystic fibrosis treatment

## Diseases
* Cystic fibrosis (CFTR F508del homozygous mutation)

## Targets
* CFTR* [HSA_VAR:1080v1]

## Pathways of the targets
* ABC transporters (hsa02010)
* Tight junction (hsa04530)
* Gastric acid secretion (hsa04971)
* Pancreatic secretion (hsa04972)
* Bile secretion (hsa04976)

## Classification
* Anatomical Therapeutic Chemical (ATC) classification > R RESPIRATORY SYSTEM > R07 OTHER RESPIRATORY SYSTEM PRODUCTS > R07A OTHER RESPIRATORY SYSTEM PRODUCTS > R07AX Other respiratory system products > R07AX30 Ivacaftor and lumacaftor
* USP drug classification > Respiratory Tract/Pulmonary Agents > Cystic Fibrosis Agents > Transmembrane Conductance Regulator Modulators > Ivacaftor/ Lumacaftor
* Target-based classification of drugs > Transporters > ABC transporters > ABCC subfamily > CFTR* [HSA_VAR:1080v1]
* New drug approvals in the USA [br08319.html] > New molecular entities and new therapeutic biological products
* New drug approvals in Europe [br08329.html] > European public assessment reports (EPAR) authorised medicine
* New drug approvals in the USA, Europe and Japan [br08328.html] > Approval dates by FDA, EMA and PMDA
* Pharmacogenomic biomarkers [br08341.html] > Germline mutations in genetic disorder treatments

## Comment
* Treatment of cystic fibrosis (CF)
* ATC code: R07AX30
* Product: D10685<US>

## Cross-references
* CAS: 1815566-23-4
* PubChem: 254741646
* ChEBI: 90950
